Molecular classification of gastric cancer: Towards a pathway-driven targeted therapy
Molecular classification of gastric cancer: Towards a pathway-driven targeted therapy. Ismael Riquelme, et al. Oncotarget. 2015 Sep 22;6(28):24750-24779. PMC4694793, F3

The components of each signaling pathway are colored according to their dominant alteration type (see key at lower left). Targeted agents (listed in yellow boxes) include those in clinical use (colored in green) and those in preclinical or early phase development (colored in red) for the treatment of advanced stage GC. BCL2, associated agonist of cell death; EGFR, epidermal growth factor receptor; NICD, NOTCH intracellular domain; PTCH, Patched; SMO, Smoothened; SSH, slingshot.

Automatic matches of the figure's words to Homo sapiens gene names (unchecked): EGFR, SMO, MST1, HGF, PTEN, MTOR, BCL2
